HAP1 regulon
Saccharomyces cerevisiae S288c, YEASTRACT+

Systematic name: YLR256W
Product: Hap1p
Targets: 764 genes: 620 with DNA binding evidence, 224 with expression evidence, 80 with both
Sign: positive means that the factor raises the gene's expression

lacZ - wt vs mutant promoter sequence (direct evidence; Lodi 1999, PMID 10628845). Strain S288c. Condition: 0,1% glucose 2% lactate. Genes positively regulated (1):
DLD1

lacZ - wt vs mutant promoter sequence (direct evidence; Hon 2005, PMID 15654089). Strain S288c. Condition: SC medium; mid-log phase. Genes negatively regulated (1):
HAP1

EMSA (direct evidence; Schneider 1991, PMID 1656218). Strain S288c. Condition: in vitro. Genes bound (1):
CYT1

EMSA (direct evidence; Xin 2007, PMID 17706600). Strain S288c. Condition: SC medium; mid-log phase. Genes bound (1):
HAP1

In vivo UV-photofootprinting (direct evidence; Morohashi 2008, PMID 18239271). Strain S288c. Condition: SC medium; mid-log phase. Genes bound (1):
CYC1

Northern blot - wt vs mutant promoter sequence (direct evidence; Winkler 1988, PMID 2844525). Strain S288c. Condition: Cells were grown under derepressing conditions. Genes positively regulated (1):
CTT1

ChIP (direct evidence; Zhang 2017, PMID 28830930). Strain W303. Condition: hypoxic conditions. Genes bound (2):
CYC1, ROX1

ChIP (direct evidence; Zhang 2017, PMID 28830930). Strain W303. Condition: YEP medium. Genes bound (3):
CYC1, HAP4, ROX1

ChIP (direct evidence; Serratore 2018, PMID 29263028). Strain FY2609. Condition: hypoxic conditions. Genes bound (2):
ERG11, ERG3

EMSA (direct evidence; Pfeifer 1987, PMID 3030565). Strain S288c. Condition: in vitro. Genes bound (1):
CYC7

ChIP (direct evidence; PMID 35490374). Strain FY2609. Condition: YPD medium. Genes bound (3):
HYP2, CYC1, ROX1

ChIP (direct evidence; PMID 35490374). Strain FY2609. Condition: YP Ethanol medium. Genes bound (3):
HYP2, CYC1, ROX1

ChIP (direct evidence; PMID 35490374). Strain FY2609. Condition: SC medium. Genes bound (1):
MOT3

ChIP (direct evidence; PMID 35490374). Strain FY2609. Condition: SC medium + BPS (iron starvation). Genes bound (1):
ROX1

ChIP (direct evidence; PMID 36382795). Strain FY2609. Condition: SC medium. Genes bound (7):
ERG25, ERG1, ERG11, ERG7, ERG3, ERG5, ERG2

ChIP (direct evidence; PMID 36382795). Strain FY2609. Condition: SC medium + BPS (iron starvation). Genes bound (7):
ERG25, ERG1, ERG11, ERG7, ERG3, ERG5, ERG2

lacZ - wt vs mutant promoter sequence (direct evidence; Pinkham 1997, PMID 9108135). Strain S288c. Condition: 2% lactate. Genes positively regulated (1):
SOD2

Chip-on-chip (direct evidence; Harbison 2004, PMID 15343339). Strain S288c. Genes bound (150):
TVS1, DLD1, PAR32, RTN1, LYS4, PKH1, IZH1, QCR7, YDR543C, YDR544C, YRF1-1, CYC7, UTR4, ANP1, UTR5, HYP2, MTC7, YEL025C, RIP1, ERG28, CAJ1, PIC2, COX15, FTR1, LSM5,
YER189W, YRF1-2, QCR6, YGL193C, COX13, COX4, YIP5, AIM14, SDS23, OLE1, ERG26, YGR035C, SCM4, ERG25, CTT1, CLD1, ERG1, YGR176W, QCR9, YHB1, SOL4, MES1, YGR266W, YRF1-3, QCR10,
ERG11, COX6, MSR1, ERG9, GUT2, MPH1, AIM21, GSH1, LSB6, ANB1, CYC1, SOD1, ADO1, FAS1, YKL097C, CWP2, ASK1, SFK1, SPT23, RAM2, YKR040C, UTH1, PLN1, YKR047W, RIX7,
IRC19, YLR108C, AHP1, YLR112W, SLS1, PUT1, ACS2, RNH203, HMX1, ENT2, CRR1, FRE1, YLR255C, HAP1, COX8, YLR463C, YLR465C, YRF1-5, ERG13, WAR1, HMG1, CYB2, TSA1, ERG6, YAP1,
ERG5, MSN2, AAC1, MOT3, ERG29, NDE1, RAD14, ERG2, ERG8, HOR7, COX7, AEP2, YRF1-6, YNL338W, YNL337W, PDR16, NSG2, CUZ1, CYB5, COX5A, ARE2, COQ2, MVD1, FRE4, PTH4,
SKM1, YAP7, MDM38, ROD1, YNG1, CYT1, FAA1, PUT4, CIN1, CIR2, FAS2, SAR1, ERG10, YPR063C, YPR064W, ROX1, SUE1, CYC3, COR1, YBL044W, MNN2, CPP1, TEC1, UBX6, YLR256W-A

ChIP-exo (direct evidence; Bergenholm 2018, PMID 30073202). Strain CEN.PK 113-5D. Condition: Steady state aerobic chemostat cultivation at 30 .C in glucose-limited minimal medium containing vitamins and trace metals and maintained at pH 5.0. Genes bound (394):
VID24, SND3, CYC8, RAD16, HSL7, CKS1, TBS1, APD1, ICS2, AMN1, EHT1, YPC1, YBR184W, MCM7, COS111, ROT2, ERT1, ADY2, PMP1, YIH1, TVS1, YDL241W, PRR2, MRX19, INH1,
DLD1, PAR32, PCL2, HNT1, YDL124W, RRP42, TMA17, LUC7, YDL085C-A, NDE2, MDH3, KNH1, STP4, SIT4, BSC1, SNQ2, ENA1, RSM10, NRG1, IPT1, SNF11, SED1, GIS1, CCW22, ADR1,
YDR222W, RTN1, LYS4, VHS1, YAP6, TLD1, PMP3, GIC2, ATO3, EFT2, PDR15, PKH1, IZH1, RSM28, PSP1, GNP1, SMT3, SNA2, QCR7, STL1, PRB1, SDD1, HAT2, GLY1, IES6,
CYC7, UTR4, ANP1, HYP2, YEL025C, RIP1, ZRG8, EDC2, ERG28, ACA1, SPO73, PIC2, FCY2, GPP2, THO1, COX15, FTR1, LSM5, FRS2, GAT1, MDJ1, HSP12, AUA1, QCR6, HXK2,
COX13, COX4, SOH1, MET13, TOS8, SDS23, OLE1, PDR1, ERG4, ERG26, YGR035C, SCM4, YGR050C, FMP48, ERG25, YGR067C, PDC6, CTT1, TPO2, CBF2, ERG1, QCR9, YHB1, YAP1802, MPC3,
MGA1, MES1, YGR266W, PXR1, YOR1, RIM4, OSH7, ERG11, SOD2, YHR022C, MYO1, SRB2, NCP1, COX6, PCL5, HXT5, GPI16, ERG9, GUT2, XBP1, SGA1, RGI2, VHR1, NCA3, ASF1,
MDV1, YJL107C, IME2, GSH1, LSB6, RNR2, ANB1, CYC1, MIR1, BNA2, SFC1, SOD1, ADO1, RSM7, YJR115W, RSF2, JEN1, MNN4, YKT6, FAT3, FAS1, PIR1, PIR3, NNR2, MCR1,
OAC1, KTI12, HAP4, CWP2, CWP1, MBR1, ASK1, SFK1, YKR040C, UTH1, YKR045C, YKR047W, YKR075C, ECM4, SRP40, PTR2, PCK1, TPO1, PUF3, YEH1, SPT8, ERG3, YLR108C, AHP1, CCW12,
HOG1, SLS1, PUT1, RNH203, HMX1, ENT2, ECM22, NDL1, HAP1, TMA10, CUE4, TSL1, RPM2, UFO1, HMG1, CYB2, YML053C, SUR7, TSA1, ERG6, MIN4, YAP1, MIX17, PLB1, ADI1,
ERG5, SOK2, SPO20, MSN2, AAC1, FET3, MOT3, SEG1, LAF1, RPL15B, NCW1, ERG29, GID8, GAT2, NDE1, RAD14, ERG2, HFA1, ERG12, COA6, FAA4, HOR7, COX7, YMR265C, RSN1,
SCS7, AEP2, YME2, ERG24, PRM1, BNI1, ZWF1, PDR16, YNL194C, YNL193W, UBP10, YNL179C, MDG1, APC1, YGP1, NSG2, CUZ1, PGA2, LSM7, MPF1, CYB5, AVT4, MIC27, SUN4, AQR1,
COX5A, ATO2, ACC1, TIM23, RCF2, ARE2, COQ2, MVD1, PTH4, SKM1, MDY2, ZEO1, ADH1, PHM7, MAM3, GPD2, DDR2, HMS1, RSB1, TMC1, YOR053W, YNG1, CYT1, GYP1, TCB1,
RKI1, RPS7A, RGS2, ATG40, PDR5, GAC1, HRK1, PAC1, TPO4, MOD5, YOR302W, FAA1, YOR342C, TYE7, PYK2, PUT4, CIN1, CIR2, FAS2, USV1, GRE1, FMP40, SAR1, GUP2, CUP9,
OYE3, DAP1, GIP3, ISU1, CAR1, YDC1, ALD6, PDR12, SUR1, ERG10, SKS1, RMI1, SUT2, CMR3, YPR063C, ROX1, CTR1, YPR148C, NCE102, SUE1, AQY1, AIM2, CLN3, CYC3, ATP1,
COR1, YBL044W, ECM13, PET9, YBL029C-A, YBL029W, MNN2, CPP1, REG2, YBR053C, NRG2, TIP1, HSP26, SLM4, ECM33, TEC1, PRY3, UBX6, YBR182C-A, COQ21, LYS20, YER053C-A, YGL007C-A, RUF5-2, IMT2,
LYS21, EMT5, YMR001C-A, YOR032W-A, YOR316C-A, COA2, SPO24, MNC1, SNR69, SUP5, YNCK0019W, YNCO0018W, YNCL0009C, PLS1, COX26, MIN7, YJL077W-A, MRA1, YPR145C-A

ChIP-exo (direct evidence; Bergenholm 2018, PMID 30073202). Strain CEN.PK 113-5D. Condition: Steady state chemostat cultivation at 30 .C in oxygen- and glucose-limited minimal medium containing vitamins and trace metals and maintained at pH 5.0. Genes bound (247):
VID24, SND3, CYC8, RAD16, EHT1, MCM7, ERV15, ERT1, YIH1, TVS1, DLD1, PAR32, PCL2, TMA17, SNQ2, CCW22, HXT7, PDR15, PKH1, IZH1, PSP1, GNP1, SMT3, IRC4, DSF1,
SDD1, HAT2, ANP1, HYP2, MTC7, YEL025C, RIP1, MNN1, PIC2, FCY2, GPP2, THO1, VHR2, COX15, FTR1, LSM5, YFL051C, ACT1, TUB2, FRS2, GAT1, AUA1, QCR6, PDE1, COX13,
ARO5, TOS8, SDS23, OLE1, ERG26, YGR035C, SCM4, FMP48, ERG25, CLD1, ERG1, ATF2, QCR9, PHO81, YHB1, MGA1, MES1, YGR266W, RIM4, OSH7, TIM10, ERG11, PUT2, SRB2, NCP1,
COX6, GPI16, ERG9, PPX1, GUT2, RRD1, RGI2, VHR1, NCA3, ASF1, GSH1, LSB6, RNR2, BNA1, ANB1, CYC1, MIR1, BNA2, SOD1, ADO1, JEN1, YKT6, FAS1, PIR1, PIR3,
OAC1, CWP2, MBR1, ASK1, SFK1, SPT23, RAM2, YKR040C, UTH1, YKR045C, YKR047W, DRE2, PCK1, TPO1, PUF3, YEH1, COX12, SPT8, ERG3, CCW12, YLR112W, HOG1, ACS2, RNH203, HMX1,
ENT2, ECM22, RPL38, YLR326W, TMA10, RPS1A, HMG1, CYB2, ERG6, MIN4, YAP1, ERG5, AAC1, FET3, MOT3, LAF1, ERG29, NDE1, HFA1, ERG12, COA6, FAA4, HOR7, COX7, SCS7,
AEP2, YME2, YTP1, PDR16, UBP10, MDG1, APC1, NSG2, CUZ1, PGA2, LSM7, CYB5, SUN4, COX5A, ACC1, TIM23, ARE2, PTH4, SKM1, MDY2, ZEO1, PHM7, MAM3, GPD2, YAP7,
ROD1, CIN5, HMS1, YNG1, CYT1, GYP1, ATG40, PDR5, ENV9, SRL1, YOR302W, FAA1, PYK2, PUT4, CIN1, DIP5, GUP2, OYE3, DAP1, GIP3, ISU1, CAR1, EEB1, ALD6, ERG10,
SKS1, RMI1, SUT2, CMR3, YPR063C, ROX1, YPR148C, NCE102, SUE1, AQY1, BDH1, CYC3, RPL23A, COR1, YBL044W, FUI1, PRE7, PET9, YBL029C-A, YBL029W, DSF2, MNN2, CPP1, REG2, TEC1,
DPB11, SIP4, UBX6, YER053C-A, MIN10, IMT2, YJR027W, YJR026W, EMT5, YOR032W-A, YOR316C-A, COA2, SPO24, YBR012W-A, YBR012W-B, YNCK0019W, YNCL0009C, YNCG0009C, COX26, MIN7, MRA1, YPR145C-A

ChIP-exo (direct evidence; Bergenholm 2018, PMID 30073202). Strain CEN.PK 113-5D. Condition: Steady state aerobic chemostat cultivation at 30 .C in ethanol-limited minimal medium containing vitamins and trace metals and maintained at pH 5.0. Genes bound (173):
VID24, SND3, YIH1, TVS1, DLD1, PAR32, PCL2, RRP42, IPT1, SNF11, PMP3, GIC2, PDR15, PKH1, IZH1, PSP1, SNA2, QCR7, STL1, PRB1, CYC7, UTR4, ANP1, HYP2, YEL025C,
RIP1, FCY2, VHR2, FTR1, LSM5, FRS2, GAT1, QCR6, TOS8, MRH4, PYC1, SDS23, OLE1, PDR1, ERG4, YGR035C, ERG25, YGR067C, CTT1, ERG1, TIM13, QCR9, YHB1, MGA1, MES1,
YGR266W, RIM4, OSH7, ERG11, COX6, HXT1, NCA3, ASF1, GSH1, LSB6, RNR2, ANB1, CYC1, SOD1, ADO1, YKL225W, JEN1, FAS1, OAC1, CWP2, MBR1, ASK1, SFK1, YKR040C, UTH1,
YKR045C, SRP40, PTR2, TPO1, ISA1, PUF3, YEH1, COX12, SPT8, ERG3, CCW12, YLR112W, HOG1, SLS1, PUT1, ACS2, RNH203, HMX1, ENT2, ECM22, NDL1, YLR255C, HAP1, RPS1A, RPM2,
UFO1, HMG1, CYB2, TSA1, ERG5, SOK2, SPO20, MSN2, AAC1, FET3, MOT3, LAF1, NDE1, RAD14, ERG2, COA6, FAA4, HOR7, COX7, SCS7, YME2, YRF1-6, YNL337W, PDR16, CYB5,
ACC1, TIM23, RCF2, MDY2, ZEO1, ADH1, PHM7, HMS1, YNG1, CYT1, RKI1, RPS7A, RGS2, FAA1, YOR342C, TYE7, PUT4, CIN1, USV1, GUP2, CAR1, ALD6, SUE1, AQY1, CYC3,
COR1, YBL044W, ECM13, YBL029C-A, YBL029W, REG2, YBR053C, TEC1, DPB11, SIP4, UBX6, YDR524C-B, MIN10, IMT2, EMT5, YMR272W-B, YOR032W-A, YOR316C-A, COA2, SUP5, YNCG0040C, YNCL0009C, MRA1

ChIP-exo (direct evidence; Bergenholm 2018, PMID 30073202). Strain CEN.PK 113-5D. Condition: Steady state aerobic chemostat cultivation at 30 .C in nitrogen-limited minimal medium containing vitamins and trace metals and maintained at pH 5.0. Genes bound (50):
ANP1, HYP2, QCR6, SDS23, OLE1, PDC6, CTT1, ERG1, ERG11, COX6, MRS3, ANB1, CYC1, FAS1, PUF3, YEH1, SPT8, ERG3, YLR108C, AHP1, RNH203, HMX1, ENT2, CYB2, ERG5,
MOT3, IRC21, RCO1, NDE1, RAD14, ERG2, HOR7, YRF1-6, YNL337W, PDR16, YGK3, RPL25, HMS1, YNG1, CYT1, PUT4, CIN1, GUP2, YPR063C, ROX1, YPR148C, NCE102, SUE1, YOR032W-A, COA2

ChIP-exo (direct evidence; Holland 2019, PMID 30976803). Strain CEN.PK 113-5D. Condition: Cells were cultivated in chemostats in anaerobic glucose limited medium with a dilution rate of 0.1 h-1 at 30.C. Samples were collected after steady state was achieved for 48-60 h. Genes bound (288):
VID24, SND3, CYC8, UMP1, SWD3, EHT1, YPC1, COS111, ERV15, ERT1, AGP1, SOR2, DLD1, PAR32, PCL2, HNT1, YDL124W, TMA17, LUC7, MRK1, MDH3, BSC1, SNQ2, NRG1, BAP3,
IPT1, SNF11, SED1, ADR1, RTN1, LYS4, VHS1, PMP3, DPP1, GIC2, HXT7, ATO3, PDR15, PKH1, IZH1, SAM2, PSP1, GNP1, SMT3, SNA2, QCR7, PRB1, SOM1, GLY1, CYC7,
UTR4, HYP2, RIP1, MNN1, ERG28, CAJ1, FCY2, GPP2, VHR2, COX15, FTR1, GAT1, MDJ1, QCR6, PDE1, COX13, COX4, YIP5, AIM14, SDS23, OLE1, ERG26, ACB1, ORM1, SCM4,
ERG25, CTT1, CLD1, ERG1, ATF2, QCR9, YHB1, YAP1802, MPC3, SOL4, YGR266W, RIM4, QCR10, ERG11, SOD2, NCP1, COX6, PCL5, ERG9, SUC2, GUT2, VHR1, ERG20, PHO86, NCA3,
ASF1, MDV1, PRM10, GSH1, LSB6, BNA1, CYC1, MIR1, BNA2, SOD1, ADO1, MNN4, YKT6, MIA40, FAS1, PIR1, NNR2, MCR1, OAC1, CWP2, CWP1, YJU3, ASK1, SFK1, MMO1,
SPT23, RAM2, LAC1, CAP1, YKR041W, UTH1, PLN1, ECM4, OMA1, PCK1, TPO1, ISA1, PUF3, YEH1, IZH3, COX12, SPT8, ERG3, MIM2, ERG27, YLR108C, AHP1, CCW12, PUT1, ACS2,
RNH203, HMX1, ENT2, CRR1, FRE1, ECM22, NDL1, HAP1, RPL38, TMA10, NUP2, FKS1, COX8, PUN1, VPS36, RPS1A, ERG13, RPM2, UFO1, HMG1, CYB2, SUR7, TSA1, ERG6, YAP1,
ADI1, ERG5, MSN2, AAC1, FET3, MOT3, ABF2, SEG1, ERG29, GID8, GAT2, NDE1, ICY1, RAD14, ERG2, HFA1, ERG12, ERG8, COA6, HOR7, COX7, RSN1, SCS7, AEP2, YME2,
ERG24, PRM1, YTP1, PDR16, UBP10, MDG1, APC1, NSG2, CUZ1, PGA2, ALF1, CYB5, AVT4, SUN4, AQR1, COX5A, ACC1, TIM23, RCF2, ARE2, COQ2, MVD1, YGK3, RPL25, PTH4,
SKM1, ZEO1, IZH4, PHM7, MAM3, DDR2, YAP7, ROD1, CIN5, IRC23, ETT1, YNG1, CYT1, GYP1, CRC1, RAS1, RGS2, PDR5, ENV9, SRL1, TPO4, CPA1, SFG1, FAA1, YOR342C,
PUT4, CIR2, DIP5, CLN2, FAS2, SAR1, DAP1, ISU1, IDI1, HOS3, CAR1, EEB1, ALD6, ERG10, SKS1, SUT2, ROX1, NCE102, SUE1, CLN3, CYC3, RPL23A, COR1, ECM13, FUI1,
PET9, YBL029C-A, MNN2, CPP1, REG2, TEC1, SIP4, PRY3, NET1, UBX6, YER053C-A, SPO24, COX26

ChIP-exo (direct evidence; Holland 2019, PMID 30976803). Strain CEN.PK 113-5D. Condition: Cells were cultivated in chemostats in ethanol limited medium with a dilution rate of 0.1 h-1 at 30.C. Samples were collected after steady state was achieved for 48-60 h. Genes bound (235):
VID24, SND3, CYC8, HSL7, CKS1, TBS1, APD1, UMP1, SWD3, EHT1, COS111, PHO89, GLK1, ADY2, SOR2, INH1, DLD1, PAR32, PCL2, RRP42, TMA17, NDE2, MDH3, SNQ2, NRG1,
IPT1, SNF11, ADR1, VHS1, TLD1, PMP3, GIC2, HXT7, ATO3, PDR15, PKH1, IZH1, PSP1, GNP1, SMT3, SDH7, SNA2, QCR7, PRB1, GLY1, CYC7, UTR4, HYP2, RIP1, FCY2,
FTR1, GAT1, QCR6, COX13, COX4, SDS23, OLE1, PDR1, ERG4, ERG25, CTT1, ERG1, QCR9, YHB1, YAP1802, MPC3, SOL4, YGR266W, RIM4, ERG11, SOD2, TDA3, RPL27A, NCP1, COX6,
PCL5, HXT5, ERG9, SUC2, GUT2, VHR1, INO1, SNA3, NCA3, ASF1, MDV1, LSB6, CYC1, MIR1, BNA2, SOD1, ADO1, RPS4A, MNN4, YKT6, MIA40, FAT3, FAS1, PIR1, NNR2,
MCR1, OAC1, CWP2, CWP1, YJU3, ASK1, SFK1, UTH1, PLN1, PCK1, YCT1, TPO1, ISA1, KNS1, COX19, PUF3, YEH1, COX12, SPT8, ERG3, YLR108C, AHP1, CCW12, PUT1, ACS2,
RNH203, IDP2, HMX1, ENT2, CRR1, FRE1, ECM22, HAP1, RPL38, TMA10, ILV5, COX8, PUN1, VPS36, DIF1, CAR2, RPS1A, ERG13, RPM2, HMG1, SML1, CYB2, TSA1, ERG6, YAP1,
ERG5, MSN2, AAC1, FET3, MOT3, GID8, NDE1, RAD14, ERG2, COA6, HOR7, COX7, SCS7, YME2, ERG24, PRM1, ZWF1, PDR16, YNL194C, UBP10, MDG1, APC1, NSG2, CUZ1, PGA2,
ALF1, CYB5, AVT4, SUN4, AQR1, POR1, COX5A, ATO2, ACC1, RCF2, ARE2, COQ2, MVD1, YGK3, RPL25, ZEO1, PHM7, MAM3, DDR2, YNG1, CYT1, LPX1, RKI1, RGS2, CPA1,
FAA1, YOR342C, PUT4, USV1, SAR1, DAP1, ISU1, CAR1, ALD6, ERG10, SKS1, SUT2, ROX1, NCE102, SUE1, CYC3, YAT1, RPL23A, PRX1, COR1, ECM13, PET9, YBL029C-A, MNN2, CPP1,
CHS3, REG2, TEC1, SIP4, PRY1, PRY3, UBX6, YER053C-A, SPO24, COX26

ChIP-exo (direct evidence; Holland 2019, PMID 30976803). Strain CEN.PK 113-5D. Condition: Cells were cultivated in chemostats in respiratory glucose limited medium with a dilution rate of 0.1 h-1 at 30.C. Samples were collected after steady state was achieved for 48-60 h. Genes bound (310):
VID24, SND3, CYC8, HSL7, CKS1, TBS1, APD1, UMP1, SWD3, EHT1, YPC1, COS111, OM14, ERT1, SRO9, GFD2, YCP4, ADY2, SOR2, PRR2, INH1, DLD1, PAR32, GLT1, UGA3,
PCL2, HNT1, YDL124W, RRP42, TMA17, LUC7, NDE2, KNH1, SNQ2, NRG1, IPT1, SNF11, SED1, ADR1, RTN1, LYS4, VHS1, CTA1, TLD1, PMP3, GIC2, HXT7, ATO3, PDR15, PKH1,
IZH1, SAM2, PSP1, GNP1, SMT3, SNA2, QCR7, PRB1, SOM1, GLY1, CYC7, UTR4, HYP2, RIP1, EDC2, ERG28, FCY2, GPP2, VHR2, COX15, FTR1, GAT1, MDJ1, QCR6, COX13,
COX4, SDS23, OLE1, PDR1, ERG4, ERG26, SCM4, ERG25, CTT1, CLD1, ERG1, QCR9, YHB1, YAP1802, MPC3, SOL4, YGR266W, PXR1, YOR1, RIM4, ERG11, SOD2, MYO1, NCP1, COX6,
PCL5, HXT5, PTH1, ERG9, SUC2, GUT2, VHR1, NCA3, ASF1, MDV1, PRM10, LSB6, CYC1, MIR1, BNA2, SOD1, ADO1, RSM7, YKT6, MIA40, FAS1, PIR1, NNR2, MCR1, SDH1,
AVT3, OAC1, CWP2, CWP1, YJU3, ASK1, SFK1, SPT23, RAM2, UTH1, PLN1, PCK1, YCT1, TPO1, PUF3, YEH1, IZH3, COX12, SPT8, ERG3, ICT1, MIM2, ERG27, YLR108C, AHP1,
CCW12, RRN5, PUT1, ACS2, RNH203, UPS2, APS1, IDP2, HMX1, ENT2, CRR1, FRE1, ECM22, NDL1, HAP1, YLR297W, EXG1, RPL38, TMA10, FKS1, ILV5, COX8, PUN1, VPS36, DIF1,
CAR2, RPS1A, ERG13, CUE4, TSL1, RPM2, HMG1, CMP2, CYB2, SUR7, TSA1, ERG6, YAP1, MIX17, PLB1, ADI1, ERG5, MSN2, AAC1, FET3, MOT3, SEG1, ERG29, GID8, GAT2,
NDE1, RAD14, ERG2, HFA1, ERG12, COA6, HOR7, COX7, RSN1, SCS7, AEP2, YME2, ERG24, PRM1, BNI1, ZWF1, YTP1, PDR16, YNL194C, YNL190W, UBP10, MDG1, APC1, NSG2, CUZ1,
PGA2, ALF1, YNL134C, CYB5, AVT4, MIC27, SUN4, AQR1, POR1, COX5A, ATO2, PHO91, ACC1, RCF2, ARE2, COQ2, MVD1, YGK3, RPL25, MDH2, TRM13, PTH4, SKM1, ZEO1, PHM7,
MAM3, DDR2, ROD1, IRC23, TMC1, YNG1, CYT1, GYP1, LPX1, RKI1, RGS2, PDR5, TPO4, CPA1, FAA1, YOR342C, PUT4, CIR2, FAS2, USV1, SAR1, DAP1, GIP3, ISU1, CAR1,
YDC1, ALD6, PDR12, SUR1, ERG10, SUT2, ROX1, NCE102, SUE1, HPA2, AIM2, CYC3, YAT1, ATP1, RPL23A, PRX1, COR1, ECM13, FUI1, PET9, YBL029C-A, MNN2, CPP1, REG2, HSP26,
SLM4, ECM33, TEC1, PRY1, PRY3, UBX6, VPS53, YER053C-A, SPO24, COX26

ChIP-exo (direct evidence; Holland 2019, PMID 30976803). Strain CEN.PK 113-5D. Condition: Cells were cultivated in chemostats in nitrogen limited medium with a dilution rate of 0.1 h-1 at 30.C. Samples were collected after steady state was achieved for 48-60 h. Genes bound (98):
YPC1, DLD1, PAR32, IPT1, PKH1, IZH1, PSP1, QCR7, HYP2, RIP1, COX15, FTR1, GAT1, QCR6, COX13, COX4, SDS23, OLE1, ERG25, CTT1, CLD1, ERG1, QCR9, YHB1, SOL4,
YGR266W, RIM4, ERG11, COX6, ERG9, GUT2, VHR1, LSB6, CYC1, SOD1, ADO1, FAS1, YJU3, ASK1, SFK1, PLN1, PUF3, YEH1, SPT8, ERG3, PUT1, RNH203, HMX1, HAP1, PUN1,
VPS36, ERG13, HMG1, CYB2, TSA1, ERG6, YAP1, ADI1, ERG5, AAC1, FET3, MOT3, ABF2, NDE1, RAD14, ERG2, HFA1, ERG12, COA6, HOR7, AEP2, YME2, PDR16, CYB5, AVT4,
COX5A, RCF2, ARE2, YGK3, RPL25, ZEO1, PHM7, YNG1, CYT1, PUT4, CAR1, ERG10, SUT2, ROX1, SUE1, CYC3, ECM13, SLA1, LDB7, PDR3, TEC1, UBX6, YER053C-A

ChIP-exo (direct evidence; Rossi 2021, PMID 33692541). Strain BY4741. Condition: YPD medium, 25.C. Genes bound (130):
PMP1, TVS1, DLD1, ENA2, ENA1, VBA4, PKH1, SPG3, PSP1, GMC1, API2, SNA2, QCR7, APA2, ANP1, UTR5, HYP2, YEL025C, RIP1, ERG28, MEI4, PIC2, LSM5, GAT1, QCR6,
PHO4, YGL193C, COX13, HSF1, OLE1, ERG26, CAX4, SCM4, ERG25, ATF2, QCR9, YGR266W, RIM4, ERG11, COX6, PTH1, ERG9, CAB2, LSB6, ANB1, ADO1, JEN1, LOT5, FAS1, YKL097C,
CWP2, CWP1, YJU3, ASK1, SFK1, PTM1, PUF3, YEH1, ERG3, YLR108C, AHP1, CCW12, HOG1, ACS2, RNH203, YLR179C, SAM1, HMX1, RPL38, FKS1, WAR1, HMG1, CYB2, MIN4, YAP1,
AAC1, NAT4, MOT3, REC114, ERG29, NDE1, RAD14, ERG2, COX7, THI12, PDR16, ELA1, NSG2, CUZ1, CYB5, SUN4, ACC1, TIM23, RCF2, ARE2, SHR5, ZEO1, MAM3, CIN5, YOR029W,
HMS1, ETT1, YNG1, CYT1, FAS2, GUP2, TRE1, DAP1, CAR1, ERG10, MRX21, YPR064W, ROX1, TEF1, NCE102, SUE1, URN1, TEC1, UBX6, YCR024C-B, YDR524C-B, YER053C-A, YGR035W-A, YHR050W-A, YKL096C-B,
YML054C-A, YOR032W-A, COA2, YJL047C-A, MRA1

lacZ - wt vs TF mutant (indirect evidence; Kennedy 1999, PMID 10209263). Strain BWG1-7a. Condition: SC medium+glucose; aerobic growth conditions. Genes positively regulated (1):
ERG9

lacZ - wt vs TF mutant (indirect evidence; Ramil 2000, PMID 10972830). Strain S288c. Condition: Minimal medium with 0,1% glucose 2% ethanol 2% lactate. Genes positively regulated (2):
CYC1, CYB2

lacZ - wt vs TF mutant (indirect evidence; Jensen-Pergakes 2001, PMID 11489845). Strain BWG1-7a. Condition: Cells grown in SC medium. Genes positively regulated (1):
ARE2

Western blot - wt vs TF mutant (indirect evidence; Jensen-Pergakes 2001, PMID 11489845). Strain BWG1-7a. Condition: Cells grown to mid-log phase in YPD medium. Genes positively regulated (1):
ARE2

Northern blot - wt vs TF mutant (indirect evidence; Monteiro 2002, PMID 11827753). Strain BWG1-7A. Condition: Oxidative stress; cells grown in YPD medium (2% or 10% glucose) in the presence of 1 mM H2O2. Genes positively regulated (1):
PRX1

Microarray analysis - wt vs TF mutant (indirect evidence; Becerra 2002, PMID 11929514). Strain aGH1. Condition: Cells grown in complete medium with 0.5% glucose in aerobic conditions. Genes positively regulated (1):
MTH1

Microarray analysis - wt vs TF mutant (indirect evidence; Becerra 2002, PMID 11929514). Strain aGH1. Condition: Cells grown in complete medium with 0.5% glucose both in aerobic and hypoxia conditions. Genes negatively regulated (16):
HXT7, HXT6, HXT3, RPL37B, HXT10, RPS26A, HXT5, RPS4B, TMH11, RPS4A, SRP21, ERG3, GAL2, RPL37A, RPS1B, HXT2

lacZ - wt vs TF mutant (indirect evidence; Waters 2002, PMID 12095998). Strain BWG1-7a. Condition: Heme deficiency; cells grown aerobically in metal-replete SD medium w/ or w/o low amounts of ALA. Genes positively regulated (1):
FET4

Microarray analysis - wt vs TF mutant (indirect evidence; Ter Linde 2002, PMID 12112237). Strain CEN.PK113-7D. Condition: Steady-state chemostat cultures aerobically grown on mineral mediium containing 7.5 g/L glucose (growth-limiting nutrient). Genes positively regulated (25):
FZO1, GFD2, YDL124W, CCC2, STL1, CYC7, PIC2, YBP2, SCM4, YHB1, CYC1, GAP1, PCK1, YLL067C, PUT1, HMX1, ALO1, HMG1, CYB2, YNL303W, MLS1, CYB5, PUT4, HPA2, REG2

Microarray analysis - wt vs TF mutant (indirect evidence; Ter Linde 2002, PMID 12112237). Strain CEN.PK113-7D. Condition: Steady-state chemostat cultures aerobically grown on mineral mediium containing 7.5 g/L glucose (growth-limiting nutrient). Genes negatively regulated (1):
HEM13

RT-PCR - wt vs TF mutant (indirect evidence; Wong 2003, PMID 12614847). Strain S288c. Condition: Oxidative stress, Exponential-phase cells cultivated in SC medium supplemented with 0.5 mM H2O2. Genes positively regulated (1):
TSA2

lacZ - wt vs TF mutant (indirect evidence; Oechsner 1992, PMID 1316998). Strain S288c. Condition: YPGal medium; mid-log phase. Genes positively regulated (1):
CYT1

Northern blot - wt vs TF mutant (indirect evidence; Sertil 2003, PMID 14530431). Strain FY23DELTAhap1. Condition: Anaerobic conditions (only); YPD medium;. Genes negatively regulated (1):
MOT3

 (Zitomer 1992, PMID 1579104). Strain S288c. Genes regulated, sign not stated (1):
ROX1

Northern blot - wt vs TF mutant (indirect evidence; Keng 1992, PMID 1588959). Strain S288c. Condition: in Δhem1 cells, supplemented with δ-ALA (heme-sufficient and aerobic conditions). Genes negatively regulated (1):
HEM13

Northern blot - wt vs TF mutant (indirect evidence; Keng 1992, PMID 1588959). Strain S288c. Condition: in Δhem1 cells, supplemented with δ-ALA (heme-sufficient and aerobic conditions). Genes positively regulated (1):
ROX1

Northern blot - wt vs TF mutant (indirect evidence; Verdière 1991, PMID 1715975). Strain VP209-7B. Condition: Heme depleted medium or anaerobiosis. Genes positively regulated (1):
HEM13

lacZ - wt vs TF mutant (indirect evidence; Turi 1992, PMID 1730736). Strain S288c. Condition: Semianaerobic - Cultures were grown semianaerobically in YEPD (90 rpm at 30C in non-baffled flasks). Genes positively regulated (1):
ERG11

Microarray analysis - WT vs TF Deletion (indirect evidence; Hickman 2007, PMID 17785431). Strain FY2609. Condition: Grown at 30°C in YPD medium, using mid-log-phase cells (1–2 × 10⁷ cells/mL) in aerobic conditions. Transcription factor gene deletion. Genes negatively regulated (5):
YBR190W, YGL088W, YIL108W, CIS1, SNX3

Microarray analysis - WT vs TF Deletion (indirect evidence; Hickman 2007, PMID 17785431). Strain FY2609. Condition: Cells were grown at 30°C in YPD medium, using mid-log-phase cells (1–2 × 10⁷ cells/mL) with hypoxic growth achieved by sparging cultures with nitrogen and supplementing with ergosterol, Tween 80, and ethanol for 8 hours. Transcription factor gene deletion. Genes negatively regulated (8):
YBR277C, CPR4, YGL088W, CIR1, PAU1, YSR3, TEN1, RCR1

Microarray analysis - WT vs TF Deletion (indirect evidence; Hickman 2007, PMID 17785431). Strain FY2609. Condition: Cells were grown at 30°C in YPD medium, using mid-log-phase cells (1–2 × 10⁷ cells/mL) with hypoxic growth achieved by sparging cultures with nitrogen and supplementing with ergosterol, Tween 80, and ethanol for 8 hours. Transcription factor gene deletion. Genes positively regulated (29):
PAF1, YCP4, YDL218W, RAM1, CDC34, SPC19, MRP1, YER066C-A, PAU14, CYR1, RFC2, PXP2, PHD1, LAS1, SPT8, RAX2, SWI6, YLR302C, ACO1, SPH1, RAD33, ESF2, NDJ1, NUD1, NOT5,
TEF1, YBL062W, YML045W, YML040W

Microarray analysis - wt vs TF mutant (indirect evidence; Hickman 2007, PMID 17785431). Strain S288C. Condition: wt versus hap1DELTA YPD mid-exp cells anerobic conditions ( supplemented with ergosterol, tween 80 and ethanol). Genes negatively regulated (17):
RBP95, PRM7, YDR491C, IZH1, SAM2, OLE1, YHB1, URA1, YEH1, HMG1, ERG5, NDE1, ERG8, CYB5, RCF2, ARE2, IZH4

Microarray analysis - WT vs TF Deletion (indirect evidence; Hickman 2007, PMID 17785431). Strain FY2609. Condition: Grown at 30°C in YPD medium, using mid-log-phase cells (1–2 × 10⁷ cells/mL) in aerobic conditions. Transcription factor gene deletion. Genes positively regulated (21):
CDC34, HYP2, YHR022C, SSY5, CYC1, RFC2, PXP2, SFT1, LAS1, SPT8, GEP5, RPS22B, SPG4, YNL226W, NDJ1, MDM32, DIP5, MRL1, TEF1, UBX6, YER138C

RT-PCR - wt vs TF mutant (indirect evidence; Wang 2009, PMID 18953022). Strain S288c. Condition: cells were grown to mid-exponential phase in SD medium supplemented with 0.8 mm ?-aminolevulinic acid (ALA). Genes positively regulated (1):
COX15

Luciferase - wt vs mutant promoter sequence (indirect evidence; Ihrig 2010, PMID 20008079). Strain S288c. Condition: 50mM FeCl3. Genes positively regulated (1):
CYC1

Northern blot - wt vs TF mutant (indirect evidence; Lodi 1991, PMID 2046677). Strain S288c. Condition: rich medium (1% [wt/vol] yeast extract, 1% [wt/vol] Bacto-Peptone) plus 2% lactate to 1 or 2 generations before stationary phase. Genes positively regulated (1):
CYB2

Northern blot - wt vs TF mutant (indirect evidence; Dorsman 1990, PMID 2167771). Strain S288c. Condition: YPD medium; mid-log phase. Genes positively regulated (1):
QCR2

Microarray analysis - wt vs TF mutant (indirect evidence; Jaehnig 2013, PMID 23810556). Strain S288c. Genes negatively regulated (25):
YPC1, YDL086W, HEM13, CCC2, RPL30, CLD1, YHB1, SOD2, LSB6, PEX39, SOD1, PLN1, FRE6, ERG27, STM1, HUG1, GTO3, YTP1, YNL226W, WTM1, FIT2, FIT3, SUE1, UBX6, YER053C-A

Microarray analysis - wt vs TF mutant (indirect evidence; Jaehnig 2013, PMID 23810556). Strain S288c. Genes positively regulated (21):
ERG13, ERG5, MOT3, ERG29, NDE1, PAI3, ERG2, ERG8, ATR2, PRE5, CYB5, COX5A, MVD1, YNG1, CYT1, BAG7, SLP1, PUT4, CIR2, IDI1, YPR015C

 (Kim 1989, PMID 2509943). Strain S288c. Genes regulated, sign not stated (2):
CYC7, CYC1

lacZ - wt vs TF mutant (indirect evidence; Thorsness 1989, PMID 2685574). Strain S288c. Condition: Minimal medium; mid-log phase. Genes negatively regulated (1):
HMG2

lacZ - wt vs TF mutant (indirect evidence; Thorsness 1989, PMID 2685574). Strain S288c. Condition: Minimal medium; mid-log phase. Genes positively regulated (1):
HMG1

lacZ - wt vs TF mutant (indirect evidence; Prezant 1987, PMID 2823123). Strain S288c. Condition: Yeast cells were grown in minimal medium containing glucose and were shifter to a medium containing a nonfermentable carbon source, lactate. Genes positively regulated (1):
CYC7

RT-PCR - wt vs TF mutant (indirect evidence; Zhang 2017, PMID 28830930). Strain W303. Condition: YEP medium + 2% glucose. Genes negatively regulated (2):
SDH1, CIT1

RT-PCR - wt vs TF mutant (indirect evidence; Zhang 2017, PMID 28830930). Strain W303. Condition: YEP medium + 2% galactose. Genes positively regulated (1):
HAP4

RT-PCR - wt vs TF mutant (indirect evidence; Serratore 2018, PMID 29263028). Strain FY2609. Condition: hypoxic conditions. Genes negatively regulated (2):
ERG11, ERG3

RT-PCR - wt vs TF mutant (indirect evidence; Serratore 2018, PMID 29263028). Strain S288C. Condition: wt and DELTAhap1 cells were grown in SC media at 30.C in hypoxia conditions. Genes negatively regulated (2):
ERG11, ERG3

RT-PCR - wt vs TF mutant (indirect evidence; Stuecker 2018, PMID 29649251). Strain YPS163. Condition: 30 min ethanol stress . Genes positively regulated (1):
CTT1

RT-PCR - wt vs. TF mutant (indirect evidence; Barba-Aliaga 2020, PMID 33379337). Strain BY4741. Condition: SC medium with 100 mM BPS for 7 h (iron depletion). Genes negatively regulated (1):
HYP2

RT-PCR - wt vs. TF mutant (indirect evidence; Barba-Aliaga 2020, PMID 33379337). Strain BY4741. Condition: YEP medium containing 2% ethanol. Genes positively regulated (2):
HYP2, SDH1

RT-PCR - wt vs. TF mutant (indirect evidence; Barba-Aliaga 2020, PMID 33379337). Strain BY4741. Condition: YEP medium containing 2% glycerol. Genes positively regulated (2):
HYP2, SDH1

RT-PCR - wt vs. TF mutant (indirect evidence; Barba-Aliaga 2020, PMID 33379337). Strain BY4741. Condition: YPGal medium for 24 h. Genes positively regulated (2):
HYP2, SDH1

RT-PCR - wt vs. TF mutant (indirect evidence; Barba-Aliaga 2020, PMID 33379337). Strain BY4741. Condition: SC medium with 100 mM BPS for 7 h (iron depletion). Genes positively regulated (1):
ANB1

RT-PCR - wt vs. TF mutant (indirect evidence; Barba-Aliaga 2020, PMID 33379337). Strain BY4741. Condition: SC medium 7 h. Genes positively regulated (1):
CYC1

RT-PCR - wt vs TF mutant (indirect evidence; PMID 35490374). Condition: YP Ethanol medium. Genes positively regulated (1):
HYP2

RT-PCR - wt vs TF mutant (indirect evidence; PMID 35490374). Condition: SC medium + BPS (iron starvation). Genes negatively regulated (2):
HYP2, ROX1

RT-PCR - wt vs TF mutant (indirect evidence; PMID 35490374). Condition: SC medium + Antimycin A. Genes negatively regulated (1):
ANB1

RT-PCR - wt vs TF mutant (indirect evidence; PMID 35490374). Condition: SC medium + BPS (iron starvation). Genes positively regulated (1):
ANB1

RT-PCR - wt vs TF mutant (indirect evidence; PMID 35490374). Condition: SC medium. Genes negatively regulated (1):
MOT3

RT-PCR - wt vs TF mutant (indirect evidence; PMID 35490374). Condition: SC medium + Antimycin A. Genes positively regulated (1):
ROX1

Northern blot - wt vs TF mutant (indirect evidence; Deckert 1995, PMID 7768429). Strain S288c. Condition: Anaerobiosis. Genes positively regulated (1):
ANB1

lacZ - wt vs TF mutant (indirect evidence; Deckert 1995, PMID 7768429). Strain S288c. Condition: Anaerobiosis. Genes negatively regulated (1):
ROX1

Northern blot - wt vs TF mutant (indirect evidence; Crawford 1995, PMID 7896850). Strain S288c. Condition: Anaerobiosis. Genes positively regulated (1):
YHB1

Enzyme activity - wt vs TF mutant (indirect evidence; Amillet 1995, PMID 8593679). Strain S288c. Condition: YPD medium; mid-log phase. Genes negatively regulated (1):
HEM13

lacZ - wt vs TF mutant (indirect evidence; Amillet 1995, PMID 8593679). Strain S288c. Condition: YPD medium; mid-log phase. Genes positively regulated (1):
ROX1

lacZ - wt vs TF mutant (indirect evidence; Watt 1997, PMID 9037103). Strain S288c. Condition: 2% lactate. Genes positively regulated (1):
UBI4

Microarray analysis - wt vs TF mutant (indirect evidence; Hickman 2007, PMID 17785431). Strain S288C. Condition: wt versus hap1DELTA YPD mid-exp cells anerobic conditions ( supplemented with ergosterol, tween 80 and ethanol). Genes positively regulated (42):
PHO3, PHO89, NHP2, BUD30, SYO1, UTR2, CYC7, NOP16, NUG1, YGK1, LSG1, CGR1, SLX9, UTP8, YGR272C, SSF1, LTV1, UTP11, RRP14, UTP30, SAM1, RSA3, UTP21, IMD3, DUS1,
ERB1, RRB1, PDR16, JJJ1, NOP13, AAH1, KRE33, MPP6, ZEO1, NOP12, CYT1, YTM1, NIP7, TYW1, RRP12, CTR1, YBL028C

Microarray analysis - wt vs TF mutant (indirect evidence; Hickman 2007, PMID 17785431). Strain S288C. Condition: wt versus hap1DELTA YPD mid-exp cells aerobic conditions. Genes positively regulated (61):
PHO89, NHP2, SAS10, SYO1, YDL062W, GIR2, PRP28, PAD1, CYC7, MCM3, RIP1, NOP16, SAH1, YGK1, LSG1, OLE1, CGR1, SLX9, UTP8, YGR266W, YGR272C, SSF1, RPA34, LTV1, UTP11,
DHR2, SFK1, PLN1, UTP30, COX12, FCF2, ACS2, SAM1, RSA3, URA4, ERG13, DUS1, HMG1, ERB1, RRB1, ERG8, TMA23, PDR16, JJJ1, KRE33, IMP4, MPP6, COQ2, MVD1, FRE4,
ZEO1, ETT1, CYT1, YTM1, NIP7, TYW1, RRP12, ROX1, CTR1, YBL028C, HHF1
